AWAT2 (Acyl-CoA wax alcohol acyltransferase 2, Q6E213), Homo sapiens

Lipid metabolism enzyme curated in SwissLipids (SLP:000000301). Curated reactions: 15.

1. 2-(9Z)-octadecenoylglycerol + hexadecanoyl-CoA => CoA + 1-hexadecanoyl-2-(9Z-octadecenoyl)-sn-glycerol (RHEA:38072)
2. 1,2-di-(9Z-octadecenoyl)-sn-glycerol + hexadecanoyl-CoA => 1,2-di-(9Z-octadecenoyl)-3-hexadecanoyl-sn-glycerol + CoA (RHEA:38164)
3. hexadecan-1-ol + hexadecanoyl-CoA => hexadecyl hexadecanoate + CoA (RHEA:38168)
4. hexadecanoyl-CoA + hexadecane-1,2-diol => 2-hydroxyhexadecyl hexadecanoate + CoA (RHEA:38172)
5. all-trans-retinol + hexadecanoyl-CoA => all-trans-retinyl palmitate + CoA (RHEA:38176)
6. (9Z)-octadecenoyl-CoA + 1,2-di-(9Z-octadecenoyl)-sn-glycerol => 1,2,3-tri-(9Z-octadecenoyl)-sn-glycerol + CoA (RHEA:38220)
7. hexadecan-1-ol + (9Z)-octadecenoyl-CoA => 1-O-hexadecyl (9Z)-octadecenoate + CoA (RHEA:38228)
8. (9Z)-hexadecen-1-ol + (9Z)-octadecenoyl-CoA => CoA + 1-O-(9Z)-hexadecenyl (9Z)-octadecenoate (RHEA:38232)
9. octadecan-1-ol + (9Z)-octadecenoyl-CoA => CoA + 1-O-octadecyl (9Z)-octadecenoate (RHEA:38236)
10. (9Z)-octadecenoyl-CoA + (9Z)-octadecen-1-ol => CoA + 1-O-(9Z)-octadecenyl (9Z)-octadecenoate (RHEA:38240)
11. (9Z)-hexadecenoyl-CoA + hexadecan-1-ol => 1-O-hexadecyl (9Z)-hexadecenoate + CoA (RHEA:38248)
12. octadecanoyl-CoA + hexadecan-1-ol => 1-O-hexadecyl octadecanoate + CoA (RHEA:38252)
13. 1 11-cis-retinol + 1 hexadecanoyl-CoA => 1 CoA + 1 11-cis-retinyl palmitate (RHEA:55325)
14. 1 1-O-(9Z-octadecenyl)-glycerol + 1 (9Z)-octadecenoyl-CoA => 1 1-O-(9Z-octadecenyl)-mono-(9Z-octadecenoyl)-glycerol + 1 CoA (RHEA:55341)
15. (9Z)-octadecenoyl-CoA + 1-(9Z)-octadecenoylglycerol => CoA + 1,2-dioleoylglycerol (RHEA:37916)